LRRIQ1 (Homo sapiens): relations recorded in Comparative Toxicogenomics Database

LRRIQ1 is affected by (+)-catechin [PMID 24763279]; N-Nitrosopyrrolidine [PMID 32234424]; S-(1,2-dichlorovinyl)-L-cysteine [PMID 35811015]; aflatoxin B1 [PMID 27153756]; aristolochic acid A [PMID 33212167]; benzo[a]pyrene [PMID 27901495]; butanal [PMID 26079696]; cisplatin [PMID 27392435]; lipopolysaccharide [PMID 35811015]; methyl methanesulfonate [PMID 23649840].